Cadmium Chloride
Laeonereis acuta, Comparative Toxicogenomics Database, MeSH D019256

Cadmium Chloride results in increased expression of mRNA:
- GCLC (PMID 16769250)
